Atrichoblast, root
Arabidopsis thaliana, GreenCells

Tissue: root

Markers from single-cell data (lncRNA) (120):
- ATHA_LNC000278
- ATHA_LNC000310
- STRG.10968
- ATHA_LNC000647
- STRG.13113
- STRG.14766
- AT1G04183 (ncRNA)
- ATHA_LNC000568
- STRG.7041
- STRG.18713
- STRG.8298
- AT4G36052 (ncRNA)
- STRG.14149
- ATHA_LNC000102
- STRG.6848
- STRG.9042
- ATHA_LNC000596
- STRG.11095
- ATHA_LNC000051
- ATHA_LNC000652
- ATHA_LNC000546
- STRG.6085
- ATHA_LNC000343
- STRG.305
- ATHA_LNC000551
- STRG.7953
- AT4G07160 (ncRNA)
- URS000148CAC6_3702.56269
- AT1G29357 (ncRNA)
- ATHA_LNC000377
- STRG.12724
- AT2G21187 (ncRNA)
- STRG.17604
- STRG.5933
- STRG.2890
- ATHA_LNC000518
- STRG.15194
- ATHA_LNC000532
- AT3G06355 (ncRNA)
- ATHA_LNC000373
- AT5G65575 (ncRNA)
- AT2G09795 (ncRNA)
- ATHA_LNC000287
- ATHA_LNC000044
- STRG.6433
- ATHA_LNC000320
- STRG.12056
- AT1G07128 (ncRNA)
- STRG.11353
- STRG.21711
- STRG.3677
- ATHA_LNC000689
- AT5G02055 (ncRNA)
- ATHA_LNC000148
- EL0104
- ATHA_LNC000147
- ATHA_LNC000008
- AT2G04435 (ncRNA)
- STRG.1264
- ATHA_LNC000395
- ATHA_LNC000468
- AT1G29785 (ncRNA)
- STRG.19419
- ATHA_LNC000490
- AT4G28162 (ncRNA)
- AT1G05163 (ncRNA)
- STRG.6642
- STRG.9043
- AT5G01175 (ncRNA)
- STRG.12166
- ATHA_LNC000545
- ATHA_LNC000533
- ATHA_LNC000246
- AT1G76878 (ncRNA)
- EL0089
- STRG.22389
- STRG.6609
- AT1G08173 (ncRNA)
- STRG.12328
- AT2G13665 (ncRNA)
- STRG.20123
- ATHA_LNC000218
- STRG.13682
- STRG.5095
- STRG.17670
- STRG.5916
- STRG.1956
- STRG.18497
- STRG.6890
- STRG.6990
- STRG.18070
- AT2G08790 (ncRNA)
- STRG.13525
- STRG.12761
- ATHA_LNC000642
- STRG.9305
- AT1G04047 (ncRNA)
- ATHA_LNC000136
- ATHA_LNC000349
- STRG.13330
- EL0105
- AT3G06325 (ncRNA)
- AT5G18255 (ncRNA)
- STRG.12759
- STRG.15127
- AT1G25098 (ncRNA)
- ATHA_LNC000417
- AT3G02455 (ncRNA)
- STRG.11828
- AT3G01202 (ncRNA)
- AT1G06197 (ncRNA)
- ATHA_LNC000439
- ATHA_LNC000437
- STRG.14904
- ATHA_LNC000068
- STRG.2817
- ATHA_LNC000321
- ATHA_LNC000055
- ATHA_LNC000066
- AT5G00780 (ncRNA)
